Organism: Saccharomyces cerevisiae S288C
Source: CYC2008 curated catalogue

Subunits:
- PNG1
- RAD23

Method: Reconstituted Complex
References: PMID 15351714

Complex: Png1p/Rad23p complex